ZNF280A (Homo sapiens): relations recorded in Comparative Toxicogenomics Database
Gene-to-gene relations here were derived automatically, often by joining two papers through a shared chemical. They need not mean that one gene acts on the other.

ZNF280A has its expression controlled by NOG [PMID 27188386].
ZNF280A is affected by CGP 52608 [PMID 28238834]; S-(1,2-dichlorovinyl)-L-cysteine [PMID 35811015]; aflatoxin B1 [PMID 20106945]; benzo[a]pyrene [PMID 20106945, 21632981, 27901495]; butanal [PMID 26079696]; cisplatin [PMID 27392435]; copper(II) sulfate [PMID 19549813]; cyclosporin A [PMID 25562108]; dorsomorphin [PMID 27188386]; entinostat [PMID 26272509, 27188386]; leflunomide [PMID 28988120]; lipopolysaccharide [PMID 35811015]; methylmercury chloride [PMID 28001369]; phenylmercury acetate [PMID 26272509, 27188386]; quercetin [PMID 21632981]; trichostatin A [PMID 24935251]; urethane [PMID 28818685]; valproic acid [PMID 23179753, 24383497, 24935251, 25192806, 25979313, 26272509 and 2 more].
ZNF280A is in a complex with RORA.